Left side:
- 4-hydroxyphenylacetate (inside): CHEBI:48999; formula C8H7O3, charge -1; SMILES O=C([O-])Cc1ccc(O)cc1
Right side:
- 4-hydroxyphenylacetate (outside): CHEBI:48999; formula C8H7O3, charge -1; SMILES O=C([O-])Cc1ccc(O)cc1
Reaction SMILES (left to right): O=C([O-])CC1=CC=C(O)C=C1>>O=C([O-])CC1=CC=C(O)C=C1
Status: approved, transport across a membrane, chemically balanced.

These participants make up RHEA:33175: 4-hydroxyphenylacetate(in) = 4-hydroxyphenylacetate(out)
